Pathway figure: Reconstructed differential DNA repair molecular network for the comparison of Papillary cancer (PC) vs Follicular adenoma (FA)
Paper: DNA repair pathway activation features in follicular and papillary thyroid tumors, interrogated using 95 experimental RNA sequencing profiles. Uliana Vladimirova, et al. Heliyon. 2021 Mar;7(3):e06408. PMC7970325, F10
Possible Homo sapiens genes, matched automatically to the figure's text: PALB2, FANCE, FANCA, FANCB, FANCL, FANCD2, CREB1, CREB3, ATF4, YWHAB, BRIP1, MLH1, RAD51, YWHAH, MYT1, ZNF350, GPS2, TERF2, EP300, CREBBP, BACH1, DROSHA, RAD17, CDC25C, JUN, ZMAT3, PRH2, BRCA1, SESN1, SIAH1, DDX17, EGFR, DYRK2, TRAF2, MDC1, NBN, RAD50, ATM, TOP3A, BLM, DDX5, ATR, RAD9A, FDXR, SFN, CASP8, CDC25A, AREG, IRF9, HIPK2, PTEN, PRKDC, SP1, MYC, BID, PPM1D, CDKN2D, MDM2, PERP, PIDD1, RPRM, MSH2, STEAP3, KAT5, CARM1, NEIL3, NEIL2, CDKN2A, SERPINB5, MSH6, HDAC1, TDG, ARFGEF2, MBD4, CD82, CARD16, MUTYH, MPG, POLR2A, UNG, SMUG1, POLB, RAD51D, PCNA, DDB2, XRCC2, RAD51C, NEIL1, MUS81, HMGB1, RAD54B, RAD54L, CDC42, XRCC3, XPC, FEN1, XRCC1, RAD52, POLE, LIG1, POLL, DDB1, LIG3, ERCC2, ERCC6, XAB2, RFC2, COPS2, EXO1, MSH3

Caption: Reconstructed differential DNA repair molecular network for the comparison of Papillary cancer (PC) vs Follicular adenoma (FA). Node Fold Change for each node was calculated as the sum of fold changes of the genes which were included in the node. Fold change for each gene was calculated by taking logarithm base 2 of ratio of geometric means of gene expression in compared groups. Green nodes represent genes that are up-regulated in PC (down-regulated in FA); red nodes – genes that are down-regulated in PC (up-regulated in FA). Arrow color indicates type of interaction. Shape of a node reflects source molecular pathway(s). Asterisks (∗) indicate nodes which include differential genes (PC vs FA) with q-value <0.05; double asterisks (∗∗) - nodes which include differential genes with q < 0.01. ATM pathway, NCI ATM pathway, and p53 signaling pathway represented here also include their differentially regulated branches that can be considered as separate pathways: Cell Survival, G1 S transition checkpoint, and Gene Expression DNA Replication and Repair via TP53, accordingly.
